Methylglyoxal degradation in Shewanella loihica (strain ATCC BAA-1088 / PV-4)

Class: Secondary metabolite metabolism

Sub-pathway: (R)-lactate from methylglyoxal
Step 2 of 2: Hydroxyacylglutathione hydrolase, gene gloB (Shew_2114), UniProt A3QET2, EC 3.1.2.6
  an S-(2-hydroxyacyl)glutathione + H2O = a 2-hydroxy carboxylate + glutathione + H(+) [RHEA:21864]
  Cofactors: Zn(2+)
  Evidence for the pathway: by sequence model
